Reaction: NADP(+) (MNXM5) + apigenin (MNXM879) + 2 H2O (WATER) = O2 (MNXM735438) + naringenin (MNXM738153) + NADPH (MNXM738702)
Mass and charge balanced.

The same reaction in each source database:
- ModelSEED: NADPH + O2 + Naringenin = 2 H2O + NADP + Apigenin

Names: RXN-7650.c

Source identifiers: ModelSEED rxn24347
MetaNetX MNXR176973
